Pathway figure: TGFB/SMAD signaling pathway and its implication in prostate cancer
Paper: Dissecting Major Signaling Pathways throughout the Development of Prostate Cancer. Henrique B. da Silva, et al. Prostate Cancer. 2013;2013:920612. PMC3657461, F6
Candidate Homo sapiens genes, from OCR of the figure and alias matching: BMP10, SMAD7, SMAD2, SMAD3, AR, SMAD4

Caption: The TGF-β/SMAD signaling pathway and its implication in prostate cancer. When a TGF-β ligand binds to the constitutively active type II receptor, this complex associates with the type I receptor, forming a tetrameric receptor. The type II receptor phosphorylates and activates the type I receptor, which allows the recruitment of R-SMADs. The activated type I receptor then phosphorylates the MH2 domain of R-SMAD, activating it. Activated R-SMADs form complexes with SMAD4, which is then translocated to the nucleus. In the nucleus, SMAD complexes interact with nuclear proteins to activate or repress the transcription of target genes. Furthermore, BMP-10 can signal through SMAD-independent pathways and inhibit cell growth, invasiveness, and migration. TGF-β can also promote androgen receptor (AR) translocation into the nucleus and AR-dependent gene transcription. AR can combine with SMAD4 and regulate TGF-β-mediated apoptosis. According to the TGF-β central dogma, in normal epithelium or early-stage cancer cells, TGF-β acts as a tumor suppressor, by inhibiting cell growth, invasiveness, and motility and promoting apoptosis. In more advanced cancer cells, TGF-β has tumor-promoting functions; it promotes proliferation, invasion, and motility of cells and inhibits apoptosis. Green arrows indicate potentially up-regulated proteins in PCa.
